Ortholog: tryptophan 7-halogenase
KEGG ortholog K14266
Symbol: prnA, rebH, ktzQ
EC: 1.14.19.9

Reactions catalysed:
L-Tryptophan + FADH2 + Cl- + Oxygen + H+ <=> 7-Chloro-L-tryptophan + FAD + 2 H2O (R09570)

Pathways:
Staurosporine biosynthesis (map00404)
Metabolic pathways (map01100)
Biosynthesis of secondary metabolites (map01110)

Modules:
Rebeccamycin biosynthesis, tryptophan => rebeccamycin (M00789)
Pyrrolnitrin biosynthesis, tryptophan => pyrrolnitrin (M00790)

Functional classification:
Enzymes > 1. Oxidoreductases > 1.14  Acting on paired donors, with incorporation or reduction of molecular oxygen > 1.14.19  With oxidation of a pair of donors resulting in the reduction of O2 to two molecules of water > 1.14.19.9  tryptophan 7-halogenase

Cross-references:
COG: COG0665

References:
Hammer PE et al. Four genes from Pseudomonas fluorescens that encode the biosynthesis of pyrrolnitrin. Appl Environ Microbiol 63:2147-54 (1997) PMID:9172332
Keller S et al. Purification and Partial Characterization of Tryptophan 7-Halogenase (PrnA) from Pseudomonas fluorescens. Angew Chem Int Ed Engl 39:2300-2302 (2000) doi:10.1002/1521-3773(20000703)39:13<2300::AID-ANIE2300>3.0.CO;2-I
Yeh E et al. Robust in vitro activity of RebF and RebH, a two-component reductase/halogenase, generating 7-chlorotryptophan during rebeccamycin biosynthesis. Proc Natl Acad Sci U S A 102:3960-5 (2005) doi:10.1073/pnas.0500755102
Heemstra JR Jr and Walsh CT. Tandem action of the O2- and FADH2-dependent halogenases KtzQ and KtzR produce 6,7-dichlorotryptophan for kutzneride assembly. J Am Chem Soc 130:14024-5 (2008) doi:10.1021/ja806467a
